Methane metabolism in Methanosarcina acetivorans C2A
Subsystem of OptFlux repository model iVS941, a genome-scale metabolic model of Methanosarcina acetivorans C2A. It holds 2 reactions and 4 genes.
The model file names no subsystems; reactions are grouped by the subsystem or pathway that their identifiers have in BiGG, VMH, KEGG or MetaCyc, so a group may be only a fragment of its pathway.

1. Formylmethanofuran acceptor oxidoreductase
   formylmethanofuran b + H2O + C00028 <=> CO2 + methanofuran b + C00030  (cytosol)
   Genes: MA_RS04350

2. 5 Methyl 5 6 7 8 tetrahydromethanopterin 2 mercaptoethanesulfonate
   5 Methyl 5 6 7 8 tetrahydromethanopterin + coenzyme m <=> 5 6 7 8 tetrahydromethanopterin + methylcoenzyme m  (cytosol)
   Genes: mtrG or mtrF or mtxX

Genes: MA_RS04350, mtrG, mtrF, mtxX